# T-box(Ile) regulon

Organism: Corynebacterium kroppenstedtii DSM 44385
Source: RegPrecise 3
Regulator type: RNA regulatory element
Size: 1 genes in 1 operons
Method: comparative genomics reconstruction; positions are relative to the first gene's start codon

Regulated operons:
Operon ileS
  Element: CGTCCGCTATGATCC... at -355 (score 36.4)
  ileS (ckrop_0758): Isoleucyl-tRNA synthetase (EC 6.1.1.5)

Biological process: Amino acid metabolism
Effector: Ile-tRNA
Regulator family: RF00230
Regulog: T-box(Ile) - Corynebacteriaceae
